BAY 58-2667
Cricetulus griseus, Comparative Toxicogenomics Database, MeSH C480588

Interactions in context:
- BAY 58-2667 inhibits the reaction [1H-(1,2,4)oxadiazolo(4,3-a)quinoxalin-1-one results in increased degradation of GUCY1A1 protein] (PMID 19466990)
- BAY 58-2667 inhibits the reaction [1H-(1,2,4)oxadiazolo(4,3-a)quinoxalin-1-one results in increased degradation of GUCY1B1 protein] (PMID 19466990)

Effects on cell and tissue processes:
- 1H-(1,2,4)oxadiazolo(4,3-a)quinoxalin-1-one promotes the reaction [BAY 58-2667 results in increased positive regulation of guanylate cyclase activity], in CHO Cells (PMID 19466990)
- BAY 58-2667 results in increased positive regulation of guanylate cyclase activity, in CHO Cells (PMID 19466990)
